Organism: Homo sapiens
Type: enzyme
General function: Involved in protein serine/threonine kinase activity
Specific function: ATP + a protein = ADP + a phosphoprotein
Domains: Pkinase (PF00069)

Associated metabolites:
Adenosine triphosphate; ADP

Gene Ontology:
Function: atp binding; protein serine/threonine kinase activity; protein kinase activity; adenyl ribonucleotide binding; adenyl nucleotide binding; purine nucleoside binding; binding; catalytic activity; nucleoside binding; transferase activity; transferase activity, transferring phosphorus-containing groups; kinase activity
Process: phosphate metabolic process; phosphorylation; phosphorus metabolic process; metabolic process; cellular metabolic process; protein amino acid phosphorylation

References:
PMID 11181995

Protein: Protein kinase, cAMP-dependent, catalytic, beta, isoform CRA_a (gene PRKACB, UniProt B2RB89, HMDBP10478, locus 1p36.1); also called SubName: cAMP-dependent protein kinase catalytic subunit beta isoform 2, SubName: cDNA, FLJ95374, Homo sapiens protein kinase, cAMP-dependent, catalytic, beta(PRKACB), transcript variant 2, mRNA